Organism: Drosophila melanogaster
EC: 2.4.1.41
Specific function: Polypeptide N-acetylgalactosaminyltransferases catalyze the transfer of an N-acetyl-D-galactosamine residue to a serine or threonine residue on the protein receptor (PubMed:11925450, PubMed:12829714). Displays the same enzyme activity toward MUC1, MUC4, and EA2 (PubMed:11925450, PubMed:12829714). Not involved in glycosylation of erythropoietin (EPO) (PubMed:11925450). It can both act as a peptide transferase that transfers GalNAc onto unmodified peptide substrates, and as a glycopeptide transferase that requires the prior addition of a GalNAc on a peptide before adding additional GalNAc moieties (PubMed:11925450, PubMed:12829714). Protein modification by this enzyme might be important for cytokinesis and tube formation during embryogenesis (PubMed:16251381, PubMed:20807760). Together with Pgant3, regulates integrin levels and activity-dependent integrin signaling at the synapse in neurons and muscles (PubMed:25253852).
Domains: Glycos_transf_2 (PF00535), Ricin_B_lectin (PF00652)

## Pathways
Mucin type O-glycan biosynthesis (map00512); Other types of O-glycan biosynthesis (map00514); protein glycosylation

## Gene Ontology
Biological process: oligosaccharide biosynthetic process; regulation of Notch signaling pathway; open tracheal system development; protein glycosylation
Cellular component: integral to membrane; Golgi apparatus; Golgi membrane; Golgi stack
Molecular function: carbohydrate binding; polypeptide N-acetylgalactosaminyltransferase activity; Notch binding; metal ion binding

## References
PMID 11925450, PMID 10731132, PMID 12537572, PMID 12537569, PMID 11925446, PMID 10471707, PMID 12829714, PMID 16251381, PMID 17893096, PMID 20422447, PMID 20807760, PMID 25253852

Protein: Polypeptide N-acetylgalactosaminyltransferase 35A (gene PGANT35A, UniProt Q8MVS5, HMDBP13965); also called Protein l(2)35Aa, Protein-UDP acetylgalactosaminyltransferase 35A, UDP-GalNAc:polypeptide N-acetylgalactosaminyltransferase 35A, dGalNAc-T1, pp-GaNTase 35A